GIS1 (SGD:S000002503)
GO-CAM causal activity model. Organism: Saccharomyces cerevisiae S288C.

Annotated activities:
- GIS1 has DNA-binding transcription repressor activity, RNA polymerase II-specific [direct assay: PMID 12799368]
- GIS1 has RNA polymerase II cis-regulatory region sequence-specific DNA binding [direct assay: PMID 12799368]
- GIS1 has histone H3K36 demethylase activity [mutant phenotype: PMID 17369256]
- GIS1 acts in positive regulation of transcription by RNA polymerase II [direct assay: PMID 10835355]
- GIS1 acts in negative regulation of transcription by RNA polymerase II [mutant phenotype: PMID 10523651]
- GIS1 acts in regulation of phospholipid biosynthetic process [mutant phenotype: PMID 12799368]
- GIS1 has zinc ion binding [automatically integrated combinatorial: PMID 30358795]
Other statements:
- GIS1 (located in cytosol) [direct assay: PMID 22932476]
- GIS1 (located in mitochondrion) [high throughput direct assay: PMID 14576278]
- GIS1 (located in nucleus) [direct assay: PMID 15661010]